# hsa-miR-517-5p

Organism: Homo sapiens
Source: miRTarBase
Content: experimentally tested microRNA to target interactions; genes are those of the organism named

Repressed targets with strong evidence (1):
- AGO2 (argonaute RISC catalytic component 2): Luciferase reporter assay, Western blotting, Immunoprecipitaion (IP), qRT-PCR; PMID 32944196

Weak evidence from HITS-CLIP, PMID 19536157 (4):
FBXL20 ALDOA SNRK KIT

Weak evidence from HITS-CLIP, PMID 23313552 (2):
ARL6IP1, YTHDF1

Weak evidence from HITS-CLIP, PMID 23824327 (11):
ADAMTS18, CABP7, DRC2, L2HGDH, OLIG3, S1PR3, SREK1, SV2C, TMCO1, TMEM151B, ULBP3

Weak evidence from HITS-CLIP, PMID 24906430 (1):
MARCHF4

Weak evidence from PAR-CLIP, PMID 20371350 (2):
BBS10, FRMD5

Weak evidence from PAR-CLIP, PMID 21572407 (2):
TMEM97, MCM4

Weak evidence from PAR-CLIP, PMID 22012620 (1):
NHSL2

Weak evidence from PAR-CLIP, PMID 22100165 (4):
SAMD9L, KDM5A, FOXO1, AGO1

Weak evidence from PAR-CLIP, PMID 23446348 (2):
- GTF2A1 (general transcription factor IIA subunit 1)
- MTRNR2L6 (MT-RNR2 like 6 (pseudogene))

Weak evidence from PAR-CLIP, PMID 23592263 (3):
KIF2C, POLD3, TERF2IP

Weak evidence from PAR-CLIP, PMID 24398324 (4):
CREBBP, DNAJB9, MTRNR2L10, MTRNR2L8

Weak evidence from PAR-CLIP, PMID 26701625 (3):
ACTG1, PEAK1, NPLOC4

Weak evidence from PAR-CLIP, PMID 27292025 (8):
PRAMEF11, PRAMEF15, PRAMEF26, PRAMEF4, PRAMEF9, RPL41, SELENON, TNFRSF10B
